Reaction: L-lysine (MNXM1364268) + acetyl phosphate (MNXM280) = N(6)-acetyl-L-lysine (MNXM1574) + H(+) (MNXM1) + phosphate (MNXM9)
Mass and charge balanced.
Compounds:
- L-lysine (MNXM1364268; chebi:32551), C6H15N2O2, charge 1, SMILES [NH3+]CCCC[C@H]([NH3+])C(=O)[O-]
- acetyl phosphate (MNXM280; chebi:22191), C2H3O5P, charge -2, SMILES CC(=O)OP(=O)([O-])[O-]
- N(6)-acetyl-L-lysine (MNXM1574; chebi:58260), C8H16N2O3, charge 0, SMILES CC(=O)NCCCC[C@H]([NH3+])C(=O)[O-]
- H(+) (MNXM1; mnx:PROTON), H, charge 1, SMILES [H+]
- phosphate (MNXM9; chebi:43474), HO4P, charge -2, SMILES [H]OP(=O)([O-])[O-]

The same reaction in each source database:
- KEGG: Acetyl phosphate + L-Lysine <=> Orthophosphate + N6-Acetyl-L-lysine
- MetaCyc: L-lysine + acetyl phosphate => H+ + phosphate + N6-acetyl-L-lysine
- Rhea: acetyl phosphate + L-lysine = N(6)-acetyl-L-lysine + phosphate + H(+)
- ModelSEED: L-Lysine + Acetylphosphate = Phosphate + H+ + N6-Acetyl-L-lysine
- ModelSEED: L-Lysine + Acetylphosphate = Phosphate + H+ + N6-acetyl-L-lysine

Names: acetyl-phosphate:L-lysine N6-acetyltransferase; Acetyl-phosphate:L-lysine N6-acetyltransferase; R01620; lysine N-acetyltransferase; LYSINE-N-ACETYLTRANSFERASE-RXN.c; acetyl-phosphate:L-lysine 6-N-acetyltransferase; lysine acetyltransferase
EC numbers: 2.3.1.32 (lysine N-acetyltransferase)
Source identifiers: KEGG R01620, MetaCyc LYSINE-N-ACETYLTRANSFERASE-RXN, Rhea 14417, ModelSEED rxn01186, ModelSEED rxn20060
MetaNetX MNXR107092
